One subsystem of OptFlux repository model iCyj826, a genome-scale metabolic model of an organism that the file does not name: 1 reaction and 1 gene.
The model file names no subsystems; reactions are grouped by the subsystem or pathway that their identifiers have in BiGG, VMH, KEGG or MetaCyc, so a group may be only a fragment of its pathway.

1. Superoxide:superoxide oxidoreductase, EC 1.15.1.1
   2 H+ + 2 O2- → O2 + H2O2  (cytosol)
   Genes: Cyan7822_0198

Subsystem: superoxide radicals degradation